DSS1 complex

Organism: Homo sapiens

Subunits:
Breast cancer type 2 susceptibility protein (BRCA2, UniProt P51587). Involved in double-strand break repair and/or homologous recombination. Binds RAD51 and potentiates recombinational DNA repair by promoting assembly of RAD51 onto single-stranded DNA (ssDNA). Acts by targeting RAD51 to ssDNA over double-stranded DNA, enabling RAD51 to displace replication protein-A (RPA) from ssDNA and stabilizing RAD51-ssDNA filaments by blocking ATP hydrolysis. Part of a PALB2-scaffolded HR complex containing RAD51C and which is thought to play a role in DNA repair by HR. May participate in S phase checkpoint activation. Binds selectively to ssDNA, and to ssDNA in tailed duplexes and replication fork structures. May play a role in the extension step after strand invasion at replication-dependent DNA double-strand breaks; together with PALB2 is involved in both POLH localization at collapsed replication forks and DNA polymerization activity. In concert with NPM1, regulates centrosome duplication. Interacts with the TREX-2 complex (transcription and export complex 2) subunits PCID2 and DSS1, and is required to prevent R-loop-associated DNA damage and thus transcription-associated genomic instability. Silencing of BRCA2 promotes R-loop accumulation at actively transcribed genes in replicating and non-replicating cells, suggesting that BRCA2 mediates the control of R-loop associated genomic instability, independently of its known role in homologous recombination (PubMed:24896180).
Integrator complex subunit 11 (CPSF3L, UniProt Q5TA45), EC 3.1.27.-. Catalytic component of the Integrator complex, a complex involved in the small nuclear RNAs (snRNA) U1 and U2 transcription and in their 3'-box-dependent processing. The Integrator complex is associated with the C-terminal domain (CTD) of RNA polymerase II largest subunit (POLR2A) and is recruited to the U1 and U2 snRNAs genes. Mediates the snRNAs 3' cleavage.
Integrator complex subunit 10 (INTS10, UniProt Q9NVR2). Component of the Integrator complex, a complex involved in the small nuclear RNAs (snRNA) U1 and U2 transcription and in their 3'-box-dependent processing. The Integrator complex is associated with the C-terminal domain (CTD) of RNA polymerase II largest subunit (POLR2A) and is recruited to the U1 and U2 snRNAs genes.
Integrator complex subunit 2 (INTS2, UniProt Q9H0H0). Component of the Integrator complex, a complex involved in the small nuclear RNAs (snRNA) U1 and U2 transcription and in their 3'-box-dependent processing. The Integrator complex is associated with the C-terminal domain (CTD) of RNA polymerase II largest subunit (POLR2A) and is recruited to the U1 and U2 snRNAs genes.
Integrator complex subunit 4 (INTS4, UniProt Q96HW7). Component of the Integrator complex, a complex involved in the small nuclear RNAs (snRNA) U1 and U2 transcription and in their 3'-box-dependent processing. The Integrator complex is associated with the C-terminal domain (CTD) of RNA polymerase II largest subunit (POLR2A) and is recruited to the U1 and U2 snRNAs genes.
Integrator complex subunit 5 (INTS5, UniProt Q6P9B9). Component of the Integrator complex, a complex involved in the small nuclear RNAs (snRNA) U1 and U2 transcription and in their 3'-box-dependent processing. The Integrator complex is associated with the C-terminal domain (CTD) of RNA polymerase II largest subunit (POLR2A) and is recruited to the U1 and U2 snRNAs genes.
Integrator complex subunit 6 (INTS6, UniProt Q9UL03). Component of the Integrator complex, a complex involved in the small nuclear RNAs (snRNA) U1 and U2 transcription and in their 3'-box-dependent processing. The Integrator complex is associated with the C-terminal domain (CTD) of RNA polymerase II largest subunit (POLR2A) and is recruited to the U1 and U2 snRNAs genes. May have a tumor suppressor role; an ectopic expression suppressing tumor cell growth.
Integrator complex subunit 7 (INTS7, UniProt Q9NVH2). Component of the Integrator complex, a complex involved in the small nuclear RNAs (snRNA) U1 and U2 transcription and in their 3'-box-dependent processing. The Integrator complex is associated with the C-terminal domain (CTD) of RNA polymerase II largest subunit (POLR2A) and is recruited to the U1 and U2 snRNAs genes. Plays a role in DNA damage response (DDR) signaling during the S phase.
Integrator complex subunit 8 (INTS8, UniProt Q75QN2). Component of the Integrator complex, a complex involved in the small nuclear RNAs (snRNA) U1 and U2 transcription and in their 3'-box-dependent processing. The Integrator complex is associated with the C-terminal domain (CTD) of RNA polymerase II largest subunit (POLR2A) and is recruited to the U1 and U2 snRNAs genes.
Integrator complex subunit 9 (INTS9, UniProt Q9NV88). Component of the Integrator complex, a complex involved in the small nuclear RNAs (snRNA) U1 and U2 transcription and in their 3'-box-dependent processing. The Integrator complex is associated with the C-terminal domain (CTD) of RNA polymerase II largest subunit (POLR2A) and is recruited to the U1 and U2 snRNAs genes.
Leukocyte receptor cluster member 8 (LENG8, UniProt Q96PV6)
SAC3 domain-containing protein 1 (Sac3d1, UniProt A6H687). Involved in centrosome duplication and mitotic progression.
26S proteasome complex subunit DSS1 (SHFM1, UniProt P60896). Subunit of the 26S proteasome which plays a role in ubiquitin-dependent proteolysis (PubMed:15117943). Component of the TREX-2 complex (transcription and export complex 2), composed of at least ENY2, GANP, PCID2, DSS1, and either centrin CETN2 or CETN3 (PubMed:22307388). The TREX-2 complex functions in docking export-competent ribonucleoprotein particles (mRNPs) to the nuclear entrance of the nuclear pore complex (nuclear basket). TREX-2 participates in mRNA export and accurate chromatin positioning in the nucleus by tethering genes to the nuclear periphery. Binds and stabilizes BRCA2 and is thus involved in the control of R-loop-associated DNA damage and thus transcription-associated genomic instability. R-loop accumulation increases in DSS1-depleted cells.